Pathway: Carbohydrate metabolism
Organism: Rhizobium rhizogenes (strain K84 / ATCC BAA-868) (Agrobacterium radiobacter)

Class: Carbohydrate metabolism

Member: D-apionate oxidoisomerase, gene apnO (Arad_9232), UniProt B9JK75, EC 1.1.1.421
  D-apionate + NAD(+) = 3-oxoisoapionate + NADH + H(+) [RHEA:57044] PMID:29867142
  Cofactors: Zn(2+)
  Function: Involved in catabolism of D-apiose. Catalyzes the conversion of D-apionate to 3-oxo-isoapionate.
  Evidence for the pathway: experimental (PMID:29867142)
Member: D-apiose dehydrogenase, gene apsD (Arad_9238), UniProt B9JK80, EC 1.1.1.420
  D-apiofuranose + NAD(+) = D-apionolactone + NADH + H(+) [RHEA:57056] PMID:29867142
  Evidence for the pathway: experimental (PMID:29867142)
Member: D-erythrulose-4-phosphate isomerase, gene derI (Arad_7453), UniProt B9JN19, EC 5.3.1.34
  D-erythrulose 4-phosphate = D-erythrose 4-phosphate [RHEA:48784] PMID:29867142
  Function: Involved in catabolism of D-apiose. Catalyzes the isomerization of D-erythrulose 4-phosphate to D-erythrose 4-phosphate.
  Evidence for the pathway: experimental (PMID:29867142)
Member: L-erythrulose-1-phosphate isomerase, gene lerI (Arad_7454), UniProt B9JN20, EC 5.3.1.33
  L-erythrulose 1-phosphate = D-erythrulose 4-phosphate [RHEA:49588] PMID:29867142
  Function: Involved in catabolism of D-apiose. Catalyzes the isomerization of L-erythrulose 1-phosphate to D-erythrulose 4-phosphate.
  Evidence for the pathway: experimental (PMID:29867142)
Member: 3-oxo-isoapionate-4-phosphate decarboxylase, gene oiaX (Arad_9230), UniProt B9JK73, EC 4.1.1.121
  3-oxoisoapionate 4-phosphate + H(+) = L-erythrulose 1-phosphate + CO2 [RHEA:57072] PMID:29867142
  Cofactors: Mg(2+)
  Function: Involved in catabolism of D-apiose. Catalyzes the decarboxylation of 3-oxo-isoapionate 4-phosphate to L-erythrulose 1-phosphate.
  Evidence for the pathway: experimental (PMID:29867142)
